succinate:ferricytochrome-c oxidoreductase
KEGG reaction R13137

Equation
Succinate + 2 Ferricytochrome c <=> Fumarate + 2 Ferrocytochrome c

Compounds
- Succinate (C00042, C4H6O4)
- Fumarate (C00122, C4H4O4)
- Ferricytochrome c (C00125, C42H44FeN8O8S2R4)
- Ferrocytochrome c (C00126, C42H44FeN8O8S2R4)

Substrate-product pairs
- Succinate / Fumarate (RC00045)

Pathways
- Citrate cycle (TCA cycle) (map00020)
- Pyruvate metabolism (map00620)
- Butanoate metabolism (map00650)
- Other carbon fixation pathways (map00720)
- Metabolic pathways (map01100)
- Biosynthesis of secondary metabolites (map01110)
- Microbial metabolism in diverse environments (map01120)

Enzymes
- fumarate reductase (cytochrome) (EC 1.3.2.4)

Orthologs
- fumarate reductase (cytochrome) (fccA, fcc3, K26318)

Cross-references
- RHEA: 77906
